A drug

[Properties]
* Formula: C20H21N. H3PO4
* Exact mass: 373.1443
* Mol weight: 373.38

[Efficacy]
* Antidepressant

[Class]
* Neuropsychiatric agent
* DG01728  Tricyclic antidepressant

The drug described above: Octriptyline phosphate (USAN)
KEGG drug D05231

[Classification]
* Drug groups > Neuropsychiatric agent > DG01728  Tricyclic antidepressant

[Cross-references]
* CAS: 51481-67-5
* PubChem: 47206950
* LigandBox: D05231
* NIKKAJI: J244.413E
